Organism: Escherichia coli K-12 MG1655
General function: transposition
Specific function: Involved in the transposition of the insertion sequence IS3.

Gene Ontology:
Function: DNA binding; DNA integration; DNA recombination; transposition

Protein: Transposase InsF for insertion sequence IS3A (insF1, b0299, UniProt P0CF79)